Reaction: Trp-Tyr-Gln [side 1] = Trp-Tyr-Gln [side 2]
Mass and charge balanced. Transport between compartments.

The same reaction in each source database:
- BiGG: Tryptophanyl-Tyrosyl-Glutamine [model boundary] = Tryptophanyl-Tyrosyl-Glutamine [extracellular]

Names: Exchange of TrptyrGln

Source identifiers: BiGG EX_trptyrgln_e
MetaNetX MNXR157191
